ALK
Type: protein
Organism: Homo sapiens
Identifier: Q9UM73
Protein name: ALK tyrosine kinase receptor

Curated causal relations that act on it:
1. MDK (Midkine) up-regulates the activity of ALK by binding.
  Evidence (PMID 24694599; Homo sapiens): Comparably, MK binds to ALK with an apparent Kd of 170 pM on intact cells transfected with ALK, and the binding of MK can be inhibited by PTN and by monoclonal antibodies against the extracellular ligand-binding domain of ALK. Many kinds of cancer cells and normal cells that expressed ALK have proliferation and survival activity after MK or PTN stimulation,11–13) indicating that ALK is an important functional receptor for MK and PTN
2. PTN (Pleiotrophin) up-regulates ALK by binding.
  Evidence (PMID 11278720; Homo sapiens): We conclude from this series of experiments that ptn specifically binds to the alk orphan receptor as a high affinity ligand at least in part via the putative ligand binding domain described above.
3. PTN (Pleiotrophin) up-regulates the activity of ALK by binding.
  Evidence (PMID 24694599; Homo sapiens): Comparably, MK binds to ALK with an apparent Kd of 170 pM on intact cells transfected with ALK, and the binding of MK can be inhibited by PTN and by monoclonal antibodies against the extracellular ligand-binding domain of ALK. Many kinds of cancer cells and normal cells that expressed ALK have proliferation and survival activity after MK or PTN stimulation,11–13) indicating that ALK is an important functional receptor for MK and PTN
4. ALK (ALK tyrosine kinase receptor) up-regulates the activity of ALK by phosphorylation at Tyr1278 (FGMARDIyRASYYRK).
  Evidence (PMID 15938644; in vitro): ALK SelectiVely Phosphorylates the First Tyrosine in Its A-Loop Peptide.
5. 2-[[2-[[1-[2-(dimethylamino)-1-oxoethyl]-5-methoxy-2,3-dihydroindol-6-yl]amino]-7H-pyrrolo[2,3-d]pyrimidin-4-yl]amino]-6-fluoro-N-methylbenzamide (chemical) down-regulates the activity of ALK by chemical inhibition.
  Evidence (PMID 22037378; in vitro): Our data set represents the most detailed comprehensive assessment of the reactivity of known and clinical kinase inhibitors across the kinome published to date.   The data also show that for at least 15 of the 27 kinases that are the primary, intended targets for the compounds tested and that are represented in the assay panel, selective inhibitors, as assessed by both absolute selectivity across the kinome and selectivity relative to the primary target, are among the 72 tested here.
6. 5-chloro-N2-[2-methoxy-4-[4-(4-methyl-1-piperazinyl)-1-piperidinyl]phenyl]-N4-(2-propan-2-ylsulfonylphenyl)pyrimidine-2,4-diamine (chemical) down-regulates ALK by chemical inhibition.
  Evidence (Other; Homo sapiens; Selleck)
7. 5-chloro-N2-[2-methoxy-4-[4-(4-methyl-1-piperazinyl)-1-piperidinyl]phenyl]-N4-(2-propan-2-ylsulfonylphenyl)pyrimidine-2,4-diamine (chemical) down-regulates the activity of ALK by chemical inhibition.
  Evidence (PMID 22037378; in vitro): Our data set represents the most detailed comprehensive assessment of the reactivity of known and clinical kinase inhibitors across the kinome published to date.   The data also show that for at least 15 of the 27 kinases that are the primary, intended targets for the compounds tested and that are represented in the assay panel, selective inhibitors, as assessed by both absolute selectivity across the kinome and selectivity relative to the primary target, are among the 72 tested here.
8. alectinib (chemical) down-regulates ALK by chemical inhibition.
  Evidence (Other; Homo sapiens; Selleck)
9. ceritinib (chemical) down-regulates the activity of ALK by chemical inhibition.
  Evidence (PMID 24670165; Homo sapiens, non-small cell lung cancer cell): Non-small-cell lung cancer (NSCLC) harboring the anaplastic lymphoma kinase gene (ALK) rearrangement is sensitive to the ALK inhibitor crizotinib, but resistance invariably develops. Ceritinib (LDK378) is a new ALK inhibitor that has shown greater antitumor potency than crizotinib in preclinical studies.
10. crizotinib (chemical) down-regulates the activity of ALK by chemical inhibition.
  Evidence (PMID 22037378; in vitro): Our data set represents the most detailed comprehensive assessment of the reactivity of known and clinical kinase inhibitors across the kinome published to date.   The data also show that for at least 15 of the 27 kinases that are the primary, intended targets for the compounds tested and that are represented in the assay panel, selective inhibitors, as assessed by both absolute selectivity across the kinome and selectivity relative to the primary target, are among the 72 tested here.
11. crizotinib (chemical) down-regulates ALK by chemical inhibition.
  Evidence (Other; Homo sapiens; Selleck)
12. PTPRB (Receptor-type tyrosine-protein phosphatase beta) down-regulates ALK by dephosphorylation.
  Evidence (PMID 17681947; Homo sapiens, lymphoma cell): Rptpbeta/zeta dephosphorylates alk at the site(s) in alk that is undergoing autophosphorylation through autoactivation.
13. PTPRZ1 (Receptor-type tyrosine-protein phosphatase zeta) down-regulates ALK by dephosphorylation.
  Evidence (PMID 17681947; Homo sapiens, lymphoma cell): Rptpbeta/zeta dephosphorylates alk at the site(s) in alk that is undergoing autophosphorylation through autoactivation.